beta-D-Xylose (cpd01422) in ModelSEED biochemistry

formula C5H10O5, charge 0, mass 150.0; SMILES O[C@@H]1[C@@H](O)[C@H](O)OC[C@H]1O; InChIKey SRBFZHDQGSBBOR-KKQCNMDGSA-N

Synonyms: WURCS=2.0/1,1,0/[a212h-1b_1-5]/1/; beta-D-xylopyranose

KEGG C02096; MetaCyc BETA-D-XYLOSE; ChEBI 28161

Formed in:
- Xylose <=> beta-D-Xylose (rxn11288)
- NADP + Xylitol <=> NADPH + H+ + beta-D-Xylose (rxn15190, EC 1.1.1.21, 1.1.1.307)
- H2O => beta-D-Xylose (rxn15194, EC 3.2.1.37)
- NAD + Xylitol <=> NADH + H+ + beta-D-Xylose (rxn16321, EC 1.1.1.307)
- H2O + beta-D-xylopyranosyl-(1->4)-beta-D-xylopyranosyl-(1->4)-beta-D-xylopyranose-oligosaccharide <=> beta-D-Xylose + beta-D-xylopyranosyl-(1->4)-beta-D-xylopyranose-oligosaccharide (rxn17934, EC 3.2.1.156)
- H2O + 1-4-D-xylooligosaccharides <=> beta-D-Xylose (rxn17960, EC 3.2.1.37)
- H2O + 1-3-D-xylooligosaccharides <=> beta-D-Xylose (rxn17987, EC 3.2.1.72)
- H2O [inside] + ATP [inside] + beta-D-Xylose [outside] => ADP [inside] + Phosphate [inside] + H+ [inside] + beta-D-Xylose [inside] (rxn18365, EC 3.6.3.17)
- alpha-D-Xylose <=> beta-D-Xylose (rxn55443)
Consumed in:
- NAD + beta-D-Xylose <=> NADH + H+ + D-Xylonolactone (rxn15186, EC 1.1.1.121)
- NADP + beta-D-Xylose <=> NADPH + H+ + D-Xylonolactone (rxn15188, EC 1.1.1.179)
- beta-D-Xylose <=> D-Lyxulose (rxn15192, EC 5.3.1.5)
- beta-D-Xylose <=> H2O + 1,4-beta-D-Xylan (rxn15601, EC 3.2.1.37)